MNXR155391: Efflux of cyclosporine by P-gp from the enterocytes into lumen

Reaction: cyclosporin A [side 1] + H(+) [side 2] + ADP [side 2] + phosphate [side 2] = cyclosporin A [side 2] + ATP [side 2] + H2O [side 2]
Mass and charge balanced. Transport between compartments.
Compounds:
- cyclosporin A (MNXM1371321; chebi:4031), C62H111N11O12, charge 0, SMILES C/C=C/C[C@@H](C)[C@@H](O)[C@H]1C(=O)N[C@@H](CC)C(=O)N(C)CC(=O)N(C)[C@@H](CC(C)C)C(=O)N[C@@H](C(C)C)C(=O)N(C)[C@@H](CC(C)C)C(=O)N[C@@H](C)C(=O)N[C@H](C)C(=O)N(C)[C@@H](CC(C)C)C(=O)N(C)[C@@H](CC(C)C)C(=O)N(C)[C@@H](C(C)C)C(=O)N1C
- H(+) (MNXM1; mnx:PROTON), H, charge 1, SMILES [H+]
- ADP (MNXM40333; chebi:456216), C10H12N5O10P2, charge -3, SMILES NC1=NC=NC2=C1N=CN2[C@@H]1O[C@H](COP(=O)([O-])OP(=O)([O-])[O-])[C@@H](O)[C@H]1O
- phosphate (MNXM9; chebi:43474), HO4P, charge -2, SMILES [H]OP(=O)([O-])[O-]
- ATP (MNXM3; chebi:30616), C10H12N5O13P3, charge -4, SMILES NC1=NC=NC2=C1N=CN2[C@@H]1O[C@H](COP(=O)([O-])OP(=O)([O-])OP(=O)([O-])[O-])[C@@H](O)[C@H]1O
- H2O (WATER; mnx:WATER), H2O, charge 0, SMILES [H]O[H]

The same reaction in each source database:
- BiGG CSAtu (Efflux of cyclosporine by P-gp from the enterocytes into lumen): ADP C10H12N5O10P2 [cytosol] + H+ [cytosol] + Phosphate [cytosol] + Cyclosporine [extracellular] = ATP C10H12N5O13P3 [cytosol] + H2O H2O [cytosol] + Cyclosporine [cytosol]
- VMH CSAtu: Water [cytosol] + ATP [cytosol] + cyclosporine [cytosol] => h [cytosol] + ADP [cytosol] + hydrogenphosphate [cytosol] + cyclosporine [extracellular]
